Regulon: SAM_alpha regulon
Species: Oceanicola batsensis HTCC2597
Database: RegPrecise 3
Biological process: Methionine biosynthesis
Effector: S-adenosylmethionine
Regulator family: RF00521
Regulog: SAM_alpha - Rhodobacterales
Regulator type: RNA regulatory element
Size: 1 genes in 1 operons
Method: comparative genomics reconstruction; positions are relative to the first gene's start codon

Regulated operons:
Operon metY
  Element: AGACAGCGCGCGTGG... at -150 (score 42)
  metY (OB2597_07085): O-succinylhomoserine sulfhydrylase (EC 2.5.1.48) / O-acetylhomoserine sulfhydrylase (EC 2.5.1.49)
